Pathway: peptidoglycan biosynthesis
Organism: Streptococcus equi subsp. zooepidemicus (strain H70)

Class: Cell wall biogenesis

Member: D-alanine--D-alanine ligase, gene ddl (SZO_13560), UniProt C0MCV8, EC 6.3.2.4
  2 D-alanine + ATP = D-alanyl-D-alanine + ADP + phosphate + H(+) [RHEA:11224]
  Cofactors: Mg(2+), Mn(2+)
  Location: Cytoplasm
  Function: Cell wall formation.
  Evidence for the pathway: by sequence model
Member: Phospho-N-acetylmuramoyl-pentapeptide-transferase, gene mraY (SZO_03830), UniProt C0MGW1, EC 2.7.8.13
  UDP-N-acetyl-alpha-D-muramoyl-L-alanyl-gamma-D-glutamyl-L-lysyl-D-alanyl-D-alanine + di-trans,octa-cis-undecaprenyl phosphate = Mur2Ac(oyl-L-Ala-gamma-D-Glu-L-Lys-D-Ala-D-Ala)-di-trans,octa-cis-undecaprenyl diphosphate + UMP [RHEA:21920]
  Cofactors: Mg(2+)
  Location: Cell membrane; Multi-pass membrane protein
  Function: Catalyzes the initial step of the lipid cycle reactions in the biosynthesis of the cell wall peptidoglycan: transfers peptidoglycan precursor phospho-MurNAc-pentapeptide from UDP-MurNAc-pentapeptide onto the lipid carrier undecaprenyl phosphate, yielding undecaprenyl-pyrophosphoryl-MurNAc-pentapeptide, known as lipid I.
  Evidence for the pathway: by sequence model
Member: UDP-N-acetylenolpyruvoylglucosamine reductase, gene murB (SZO_09060), UniProt C0MEX9, EC 1.3.1.98
  UDP-N-acetyl-alpha-D-muramate + NADP(+) = UDP-N-acetyl-3-O-(1-carboxyvinyl)-alpha-D-glucosamine + NADPH + H(+) [RHEA:12248]
  Cofactors: FAD
  Location: Cytoplasm
  Function: Cell wall formation.
  Evidence for the pathway: by sequence model
Member: UDP-N-acetylmuramate--L-alanine ligase, gene murC (SZO_03150), UniProt C0MGF5, EC 6.3.2.8
  UDP-N-acetyl-alpha-D-muramate + L-alanine + ATP = UDP-N-acetyl-alpha-D-muramoyl-L-alanine + ADP + phosphate + H(+) [RHEA:23372]
  Location: Cytoplasm
  Evidence for the pathway: by sequence model
Member: UDP-N-acetylglucosamine--N-acetylmuramyl-(pentapeptide) pyrophosphoryl-undecaprenol N-acetylglucosamine transferase, gene murG (SZO_13990), UniProt C0MD54, EC 2.4.1.227
  Mur2Ac(oyl-L-Ala-gamma-D-Glu-L-Lys-D-Ala-D-Ala)-di-trans,octa-cis-undecaprenyl diphosphate + UDP-N-acetyl-alpha-D-glucosamine = beta-D-GlcNAc-(1->4)-Mur2Ac(oyl-L-Ala-gamma-D-Glu-L-Lys-D-Ala-D-Ala)-di-trans,octa-cis-undecaprenyl diphosphate + UDP + H(+) [RHEA:23192]
  Location: Cell membrane; Peripheral membrane protein; Cytoplasmic side
  Evidence for the pathway: by sequence model
Member: Glutamate racemase, gene murI (SZO_03250), UniProt C0MGG5, EC 5.1.1.3
  L-glutamate = D-glutamate [RHEA:12813]
  Function: Provides the (R)-glutamate required for cell wall biosynthesis.
  Evidence for the pathway: by sequence model
